MNXR173983: peptide methionine sulfoxide reductase

Reaction: L-methionine (S)-S-oxide (MNXM1106045) + H(+) (MNXM1) + Red-Thioredoxin (MNXM741336) = Ox-Thioredoxin (MNXM729080) + L-methionine (MNXM738804) + H2O (WATER)
Mass and charge balanced.
Compounds:
- L-methionine (S)-S-oxide (MNXM1106045; chebi:58772), C5H11NO3S, charge 0, SMILES C[S@](=O)CC[C@H]([NH3+])C(=O)[O-]
- H(+) (MNXM1; mnx:PROTON), H, charge 1, SMILES [H+]
- Red-Thioredoxin (MNXM741336; seedM:cpd28060), C10H14N4O4S2*4, charge 0, SMILES [*][NH2+]C(C[S-])C(=O)NC([*])C(=O)NC([*])C(=O)NC(CS)C([*])=O
- Ox-Thioredoxin (MNXM729080; seedM:cpd27735), C10H13N4O4S2*4, charge 1, SMILES [*][NH2+]C1CSSCC(C([*])=O)NC(=O)C([*])NC(=O)C([*])NC1=O
- L-methionine (MNXM738804; chebi:57844), C5H11NO2S, charge 0, SMILES CSCC[C@H]([NH3+])C(=O)[O-]
- H2O (WATER; mnx:WATER), H2O, charge 0, SMILES [H]O[H]
EC numbers: 1.8.4.11 (peptide-methionine (S)-S-oxide reductase); 1.8.4.13 (L-methionine (S)-S-oxide reductase)

The same reaction in each source database:
- ModelSEED rxn17271 (peptide methionine sulfoxide reductase; MsrA; RXN-8669.c; methionine S-oxide reductase (S-form oxidizing); methionine S-oxide reductase (ambiguous); methionine sulfoxide reductase (ambiguous); methionine sulfoxide reductase A; methionine sulphoxide reductase A; peptide-L-methionine:thioredoxin-disulfide S-oxidoreductase [L-methionine (S)-S-oxide-forming]; peptide-methionine (S)-S-oxide reductase): H2O + L-Methionine + Ox-Thioredoxin = L-Methionine (S)-S-oxide + Red-Thioredoxin
- ModelSEED rxn38464 (RXN-8669.d; MsrA; methionine S-oxide reductase (S-form oxidizing); methionine S-oxide reductase (ambiguous); methionine sulfoxide reductase (ambiguous); methionine sulfoxide reductase A; methionine sulphoxide reductase A; peptide methionine sulfoxide reductase; peptide-L-methionine:thioredoxin-disulfide S-oxidoreductase [L-methionine (S)-S-oxide-forming]; peptide-methionine (S)-S-oxide reductase): H2O + L-Methionine + Ox-Thioredoxin = L-Methionine (S)-S-oxide + Red-Thioredoxin
